# DLL4
Organism: Homo sapiens
Protein name: Delta-like protein 4

Ligands in cell-cell communication lists:
- NOTCH4 (Neurogenic locus notch homolog protein 4): listed by Baccin 2019 (via LIANA), HPMR (via LIANA), OmniPath ligrecextra; most lists have ligand and receptor the other way round; PMID 12814948, 16219802
- NOTCH1 (Neurogenic locus notch homolog protein 1): listed by Baccin 2019 (via LIANA); most lists have ligand and receptor the other way round
- NOTCH2 (Neurogenic locus notch homolog protein 2): listed by Baccin 2019 (via LIANA); most lists have ligand and receptor the other way round
- NOTCH3 (Neurogenic locus notch homolog protein 3): listed by Baccin 2019 (via LIANA); most lists have ligand and receptor the other way round